Paper: PMC6527064
Pathway figure: Strategy for multi-step integration and assembly of a large DNA fragment into E
